Organism: Escherichia coli O9:H4 (strain HS)

Member: Crotonobetainyl-CoA reductase, gene caiA (EcHS_A0043), UniProt A7ZVY9, EC 1.3.8.13
  4-(trimethylamino)butanoyl-CoA + oxidized [electron-transfer flavoprotein] + H(+) = crotonobetainyl-CoA + reduced [electron-transfer flavoprotein] [RHEA:51584]
  Cofactors: FAD
  Location: Cytoplasm
  Function: Catalyzes the reduction of crotonobetainyl-CoA to gamma-butyrobetainyl-CoA.
  Evidence for the pathway: by sequence model
Member: L-carnitine CoA-transferase, gene caiB (EcHS_A0042), UniProt A7ZVY8, EC 2.8.3.21
  crotonobetainyl-CoA + (R)-carnitine = crotonobetaine + (R)-carnitinyl-CoA [RHEA:28526]
  4-(trimethylamino)butanoyl-CoA + (R)-carnitine = (R)-carnitinyl-CoA + 4-(trimethylamino)butanoate [RHEA:28418]
  Location: Cytoplasm
  Function: Catalyzes the reversible transfer of the CoA moiety from gamma-butyrobetainyl-CoA to L-carnitine to generate L-carnitinyl-CoA and gamma-butyrobetaine. Is also able to catalyze the reversible transfer of the CoA moiety from gamma-butyrobetainyl-CoA or L-carnitinyl-CoA to crotonobetaine to generate crotonobetainyl-CoA.
  Evidence for the pathway: by sequence model
Member: Crotonobetaine/carnitine--CoA ligase, gene caiC (EcHS_A0041), UniProt A7ZVY7, EC 6.2.1.48
  4-(trimethylamino)butanoate + ATP + CoA = 4-(trimethylamino)butanoyl-CoA + AMP + diphosphate [RHEA:55960]
  crotonobetaine + ATP + CoA = crotonobetainyl-CoA + AMP + diphosphate [RHEA:30079]
  (R)-carnitine + ATP + CoA = (R)-carnitinyl-CoA + AMP + diphosphate [RHEA:28514]
  Evidence for the pathway: by sequence model
Member: Carnitine operon protein CaiE, gene caiE (EcHS_A0039), UniProt A7ZVY5
  Function: Overproduction of CaiE stimulates the activity of CaiB and CaiD.
  Evidence for the pathway: by sequence model
Member: L-carnitine/gamma-butyrobetaine antiporter, gene caiT (EcHS_A0044), UniProt A7ZVZ0
  4-(trimethylamino)butanoate(in) + (R)-carnitine(out) = 4-(trimethylamino)butanoate(out) + (R)-carnitine(in) [RHEA:29427]
  Location: Cell inner membrane; Multi-pass membrane protein
  Function: Catalyzes the exchange of L-carnitine for gamma-butyrobetaine.
  Evidence for the pathway: by sequence model
Member: Protein FixA, gene fixA (EcHS_A0047), UniProt A7ZVZ3
  Function: Required for anaerobic carnitine reduction. May bring reductant to CaiA.
  Evidence for the pathway: by sequence model
Member: Protein FixB, gene fixB (EcHS_A0048), UniProt A7ZVZ4
  Function: Required for anaerobic carnitine reduction. May bring reductant to CaiA.
  Evidence for the pathway: by sequence model

Pathway: carnitine metabolism (amine and polyamine metabolism) in Escherichia coli O9:H4 (strain HS).
